MNXR195260: reaction in the MetaNetX namespace

Reaction: Sulfate transporter + sulfanediyl group = Protein-Sulfide complex
Not balanced or not checked.
Compounds:
- Sulfate transporter (MNXM1137537; sabiorkM:32340)
- sulfanediyl group (MNXM740690; chebi:29830), S*2, charge 0, SMILES [*]S[*]
- Protein-Sulfide complex (MNXM1137539; sabiorkM:32342)

The same reaction in each source database:
- SABIO-RK 15896: Sulfide + Sulfate transporter = Protein-Sulfide complex
